A KEGG reference pathway (all organisms)

[Reaction sequence 1]
1. Reaction R10619: D-Galactose <=> alpha-D-Galactose [EC 5.1.3.3]. Catalysed by aldose 1-epimerase (galM, GALM, K01785). Genes: human GALM; budding yeast GAL10; Arabidopsis AT3G01260, AT3G17940, AT3G47800, AT5G15140; E. coli galM, yihR.
2. alpha-D-Galactose => alpha-D-Galactose 1-phosphate. Reaction R01092: ATP + alpha-D-Galactose <=> ADP + alpha-D-Galactose 1-phosphate [EC 2.7.1.6]. Catalysed by galactokinase (galK, GALK1, K00849). Genes: human GALK1, GALK2; budding yeast GAL1, GAL3; E. coli galK.
3. alpha-D-Galactose 1-phosphate + UDP-glucose <=> UDP-alpha-D-galactose + D-Glucose 1-phosphate. Reaction R00955: UDP-glucose + alpha-D-Galactose 1-phosphate <=> D-Glucose 1-phosphate + UDP-alpha-D-galactose [EC 2.7.7.12]. Catalysed by UDPglucose--hexose-1-phosphate uridylyltransferase (galT, GALT, K00965). Genes: human GALT; budding yeast GAL7; Arabidopsis AT5G18200; E. coli galT.
4. UDP-alpha-D-galactose <=> UDP-glucose. Reaction R00291: UDP-glucose <=> UDP-alpha-D-galactose [EC 5.1.3.2]. Catalysed by UDP-glucose 4-epimerase (galE, GALE, K01784); UDP-glucose 4-epimerase (capD, K17716). Genes: human GALE; budding yeast GAL10; Arabidopsis UGE1, UGE3, RHD1, UGE5, UGE2; E. coli galE.

[Reaction sequence 2]
1. UDP-glucose <=> UDP-alpha-D-galactose. Reaction R00291 (galE, capD), as in step 4 of reaction sequence 1.
2. Reaction R00505: UDP-alpha-D-galactose <=> UDP-alpha-D-galactofuranose [EC 5.4.99.9]. Catalysed by UDP-galactopyranose mutase (glf, K01854); UDP-galactopyranose mutase (UGM, K28214). Genes: E. coli glf.

[Reaction sequence 3]
1. D-Galactonate => 2-Dehydro-3-deoxy-D-galactonate. Reaction R03033: D-Galactonate <=> 2-Dehydro-3-deoxy-D-galactonate + H2O [EC 4.2.1.140, 4.2.1.6]. Catalysed by galactonate dehydratase (dgoD, K01684); gluconate/galactonate dehydratase (gnaD, K05308). Genes: E. coli dgoD.
2. 2-Dehydro-3-deoxy-D-galactonate => 2-Dehydro-3-deoxy-6-phospho-D-galactonate. Reaction R03387: ATP + 2-Dehydro-3-deoxy-D-galactonate <=> ADP + 2-Dehydro-3-deoxy-6-phospho-D-galactonate [EC 2.7.1.178, 2.7.1.58]. Catalysed by 2-dehydro-3-deoxygalactonokinase (dgoK, K00883); 2-dehydro-3-deoxyglucono/galactono-kinase (sskdgK, K18126). Genes: E. coli dgoK.
3. 2-Dehydro-3-deoxy-6-phospho-D-galactonate => D-Glyceraldehyde 3-phosphate. Reaction R01064: 2-Dehydro-3-deoxy-6-phospho-D-galactonate <=> Pyruvate + D-Glyceraldehyde 3-phosphate [EC 4.1.2.21, 4.1.2.55]. Catalysed by 2-dehydro-3-deoxyphosphogalactonate aldolase (dgoA, K01631); 2-dehydro-3-deoxy-phosphogluconate/2-dehydro-3-deoxy-6-phosphogalactonate aldolase (kdpgA, K11395); 2-dehydro-3-deoxy-phosphogluconate/2-dehydro-3-deoxy-6-phosphogalactonate aldolase (kdgA, K28887). Genes: E. coli dgoA.
4. D-Glyceraldehyde 3-phosphate => 3-Phospho-D-glyceroyl phosphate. Reaction R01061: D-Glyceraldehyde 3-phosphate + Orthophosphate + NAD+ <=> 3-Phospho-D-glyceroyl phosphate + NADH + H+ [EC 1.2.1.12, 1.2.1.59]. Catalysed by glyceraldehyde 3-phosphate dehydrogenase (phosphorylating) (GAPDH, gapA, K00134); glyceraldehyde-3-phosphate dehydrogenase (NAD(P)+) (phosphorylating) (gap2, gapB, K00150). Genes: human GAPDH; budding yeast TDH3, TDH1, TDH2; Arabidopsis GAPC2, GAPCP-2, GAPCP-1, GAPC1; E. coli gapA. Alternatively: Reaction R01063: D-Glyceraldehyde 3-phosphate + Orthophosphate + NADP+ <=> 3-Phospho-D-glyceroyl phosphate + NADPH + H+ [EC 1.2.1.13, 1.2.1.59]. Catalysed by glyceraldehyde-3-phosphate dehydrogenase (NAD(P)+) (phosphorylating) (gap2, gapB, K00150).
5. 3-Phospho-D-glyceroyl phosphate => 3-Phospho-D-glycerate. Reaction R01512: ATP + 3-Phospho-D-glycerate <=> ADP + 3-Phospho-D-glyceroyl phosphate [EC 2.7.2.3]. Catalysed by phosphoglycerate kinase (PGK, pgk, K00927). Genes: human PGK1, PGK2; budding yeast PGK1; Arabidopsis AT1G56190, PGK, PGK1; E. coli pgk.

[Further reactions]
D-Galactose <=> Galactitol. Reaction R01093: D-Galactose + NADH + H+ <=> Galactitol + NAD+ [EC 1.1.1.21]. Catalysed by aldehyde reductase (AKR1B, K00011). Genes: human AKR1B1, AKR1B15, AKR1B10.
Galactitol => D-Tagatose. Reaction R02928: Galactitol + NAD+ <=> D-Tagatose + NADH + H+ [EC 1.1.1.16]. Catalysed by galactitol 2-dehydrogenase / sorbitol dehydrogenase (gdh, sorbD, K21620).
D-Tagatose <=> D-Tagatose 6-phosphate. Reaction R02927: ATP + D-Tagatose <=> ADP + D-Tagatose 6-phosphate [EC 2.7.1.101]. Catalysed by tagatose kinase (fk, K21621).
D-Tagatose 6-phosphate <=> D-Tagatose 1,6-bisphosphate. Reaction R03236: D-Tagatose 6-phosphate + ATP <=> D-Tagatose 1,6-bisphosphate + ADP [EC 2.7.1.11, 2.7.1.144, 2.7.1.56]. Catalysed by 6-phosphofructokinase 1 (pfkA, PFK, K00850); tagatose 6-phosphate kinase (lacC, K00917); 6-phosphofructokinase 2 (pfkB, K16370); ATP-dependent phosphofructokinase / diphosphate-dependent phosphofructokinase (pfk, pfp, K21071). Genes: human PFKL, PFKM, PFKP; budding yeast PFK1, PFK2; Arabidopsis PFK5, PFK3, PFK1, PFK6, PFK2, PFK7, PFK4; E. coli pfkA, pfkB.
Reaction R01069: D-Tagatose 1,6-bisphosphate <=> Glycerone phosphate + D-Glyceraldehyde 3-phosphate [EC 4.1.2.40]. Catalysed by tagatose 1,6-diphosphate aldolase (lacD, K01635); tagatose 1,6-diphosphate aldolase GatY/KbaY (gatY-kbaY, K08302); D-tagatose-1,6-bisphosphate aldolase subunit GatZ/KbaZ (gatZ-kbaZ, K16371). Genes: E. coli gatY, kbaY, gatZ, kbaZ.
D-Tagatose 6-phosphate <=> D-Tagatose 1,6-bisphosphate. Reaction R03237: CTP + D-Tagatose 6-phosphate <=> CDP + D-Tagatose 1,6-bisphosphate [EC 2.7.1.11]. Catalysed by 6-phosphofructokinase 1 (pfkA, PFK, K00850); 6-phosphofructokinase 2 (pfkB, K16370). Genes: human PFKL, PFKM, PFKP; budding yeast PFK1, PFK2; Arabidopsis PFK5, PFK3, PFK1, PFK6, PFK2, PFK7, PFK4; E. coli pfkA, pfkB.
D-Tagatose 6-phosphate <=> D-Tagatose 1,6-bisphosphate. Reaction R03238: UTP + D-Tagatose 6-phosphate <=> UDP + D-Tagatose 1,6-bisphosphate [EC 2.7.1.11]. Catalysed by 6-phosphofructokinase 1 (pfkA, PFK, K00850); 6-phosphofructokinase 2 (pfkB, K16370). Genes: human PFKL, PFKM, PFKP; budding yeast PFK1, PFK2; Arabidopsis PFK5, PFK3, PFK1, PFK6, PFK2, PFK7, PFK4; E. coli pfkA, pfkB.
D-Tagatose 6-phosphate <=> D-Tagatose 1,6-bisphosphate. Reaction R03239: ITP + D-Tagatose 6-phosphate <=> IDP + D-Tagatose 1,6-bisphosphate [EC 2.7.1.11]. Catalysed by 6-phosphofructokinase 1 (pfkA, PFK, K00850); 6-phosphofructokinase 2 (pfkB, K16370). Genes: human PFKL, PFKM, PFKP; budding yeast PFK1, PFK2; Arabidopsis PFK5, PFK3, PFK1, PFK6, PFK2, PFK7, PFK4; E. coli pfkA, pfkB.
Reaction R11623: D-Tagatose 6-phosphate <=> D-Fructose 6-phosphate [EC 5.1.3.40]. Catalysed by D-tagatose 6-phosphate 4-epimerase (tag6PK, K21622).
Galactitol => Galactitol 1-phosphate. Reaction R05570: Galactitol + Protein N(pi)-phospho-L-histidine <=> Galactitol 1-phosphate + Protein histidine [EC 2.7.1.200]. Catalysed by galactitol PTS system EIIA component (gatA, sgcA, K02773); galactitol PTS system EIIB component (gatB, sgcB, K02774); galactitol PTS system EIIC component (gatC, sgcC, K02775). Genes: E. coli gatA, sgcA, gatB, sgcB, sgcC.
Galactitol 1-phosphate => D-Tagatose 6-phosphate. Reaction R05571: Galactitol 1-phosphate + NAD+ <=> D-Tagatose 6-phosphate + NADH + H+ [EC 1.1.1.251]. Catalysed by galactitol-1-phosphate 5-dehydrogenase (gatD, K00094). Genes: E. coli gatD.
D-Galactose => D-Galactono-1,4-lactone. Reaction R01094: D-Galactose + NAD+ <=> D-Galactono-1,4-lactone + NADH + H+ [EC 1.1.1.48]. Catalysed by D-galactose 1-dehydrogenase (gal, K00035); galactose dehydrogenase (galD, K22215).
D-Galactono-1,4-lactone <=> D-Galactonate. Reaction R03034: D-Galactono-1,4-lactone + H2O <=> D-Galactonate [EC 3.1.1.25]. Enzyme: 1,4-lactonase.
D-Galactose <=> Galactitol. Reaction R01095: D-Galactose + NADPH + H+ <=> Galactitol + NADP+ [EC 1.1.1.21]. Catalysed by aldehyde reductase (AKR1B, K00011). Genes: human AKR1B1, AKR1B15, AKR1B10.
D-Galactose => D-Galactono-1,5-lactone. Reaction R01096: D-Galactose + NADP+ <=> D-Galactono-1,5-lactone + NADPH + H+ [EC 1.1.1.120, 1.1.1.359, 1.1.1.360, 1.1.1.48]. Catalysed by glucose/galactose 1-dehydrogenase (NADP+) (gdh2, gdhA, K18124); aldose 1-dehydrogenase [NAD(P)+] (ssgdh, K18125).
Links D-Galactono-1,5-lactone and D-Galactonate. Reaction R10604: D-Galactono-1,5-lactone + H2O <=> D-Galactonate.
D-Galactose => D-Galactono-1,4-lactone. Reaction R01097: D-Galactose + NADP+ <=> D-Galactono-1,4-lactone + NADPH + H+ [EC 1.1.1.120, 1.1.1.376, 1.1.1.48]. Catalysed by D-galactose 1-dehydrogenase (gal, K00035); galactose dehydrogenase (galD, K22215).
D-Galactose => D-Galactonate. Reaction R01098: D-Galactose + Oxygen + H2O <=> D-Galactonate + Hydrogen peroxide [EC 1.1.3.9]. Catalysed by galactose oxidase (GAOA, K04618).
D-Galactose => D-Galactono-1,5-lactone. Reaction R08544: D-Galactose + NAD+ <=> D-Galactono-1,5-lactone + NADH + H+ [EC 1.1.1.121, 1.1.1.359, 1.1.1.48]. Catalysed by aldose 1-dehydrogenase [NAD(P)+] (ssgdh, K18125).
Reaction R13545: D-Galactose <=> D-Tagatose [EC 5.3.1.4]. Catalysed by L-arabinose isomerase (araA, K01804). Genes: E. coli araA.
alpha-D-Galactose 1-phosphate <=> UDP-alpha-D-galactose. Reaction R00502: UTP + alpha-D-Galactose 1-phosphate <=> Diphosphate + UDP-alpha-D-galactose [EC 2.7.7.10, 2.7.7.64]. Catalysed by UDP-sugar pyrophosphorylase (USP, K12447). Genes: Arabidopsis USP.
UDP-alpha-D-galactose => Lactose. Reaction R00503: UDP-alpha-D-galactose + D-Glucose <=> UDP + Lactose [EC 2.4.1.22]. Catalysed by alpha-lactalbumin (LALBA, K00704); beta-1,4-galactosyltransferase 1 (B4GALT1, K07966); beta-1,4-galactosyltransferase 2 (B4GALT2, K07967). Genes: human LALBA, B4GALT1, B4GALT2.
Lactose => alpha-D-Glucose + D-Galactose. Reaction R01678: Lactose + H2O <=> alpha-D-Glucose + D-Galactose [EC 3.2.1.108, 3.2.1.23]. Catalysed by beta-galactosidase (lacZ, K01190); lactase-phlorizin hydrolase (LCT, K01229); evolved beta-galactosidase subunit alpha (ebgA, K12111); evolved beta-galactosidase subunit beta (ebgC, K12112); beta-galactosidase (GLB1, ELNR1, K12309). Genes: human LCT, GLB1; Arabidopsis AT3G54440, BGAL17, BGAL2; E. coli lacZ, ebgA, ebgC.
alpha-D-Glucose <=> alpha-D-Glucose 6-phosphate. Reaction R01786: ATP + alpha-D-Glucose <=> ADP + alpha-D-Glucose 6-phosphate [EC 2.7.1.1, 2.7.1.2]. Catalysed by hexokinase (HK, K00844); glucokinase (glk, K00845); glucokinase (GCK, K12407); glucokinase (glk, K25026). Genes: human HK1, HK2, HK3, HKDC1, GCK; budding yeast GLK1, EMI2, HXK1, HXK2, NGK1; Arabidopsis HXK3, HKL1, HXK2, ATHXK4, HXK1, HKL3; E. coli glk.
alpha-D-Glucose 6-phosphate <=> alpha-D-Glucose. Reaction R01788: alpha-D-Glucose 6-phosphate + H2O <=> alpha-D-Glucose + Orthophosphate [EC 3.1.3.9]. Catalysed by glucose-6-phosphatase (G6PC, K01084). Genes: human G6PC1, G6PC2, G6PC3.
Lactose => Lactose 6'-phosphate. Reaction R04393: Protein N(pi)-phospho-L-histidine + Lactose <=> Protein histidine + Lactose 6'-phosphate [EC 2.7.1.207]. Catalysed by lactose PTS system EIIA component (lacF, K02786); lactose PTS system EIICB component (lacE, K02788).
Lactose 6'-phosphate => D-Galactose 6-phosphate. Reaction R03256: Lactose 6'-phosphate + H2O <=> beta-D-Glucose + D-Galactose 6-phosphate [EC 3.2.1.85]. Catalysed by 6-phospho-beta-galactosidase (lacG, K01220).
Reaction R03240: D-Galactose 6-phosphate <=> D-Tagatose 6-phosphate [EC 5.3.1.26]. Catalysed by galactose-6-phosphate isomerase (lacA_B, K01819).
UDP-alpha-D-galactose => Galactan. Reaction R00506: UDP-alpha-D-galactose + Galactan <=> Galactan + UDP [EC 2.4.1.-].
Galactan => D-Galactose. Reaction R01105: Galactan + H2O <=> D-Galactose + Galactan [EC 3.2.1.23]. Catalysed by beta-galactosidase (lacZ, K01190); beta-galactosidase (bgaB, lacA, K12308). Genes: Arabidopsis AT3G54440; E. coli lacZ.
UDP-alpha-D-galactose => alpha-D-Galactosyl-(1->3)-1D-myo-inositol. Reaction R01192: UDP-alpha-D-galactose + myo-Inositol <=> UDP + alpha-D-Galactosyl-(1->3)-1D-myo-inositol [EC 2.4.1.123]. Catalysed by inositol 3-alpha-galactosyltransferase (GOLS, K18819). Genes: Arabidopsis GolS3, GolS2, GolS7, GolS4, GolS1, GolS6, GolS5, GolS10.
alpha-D-Galactosyl-(1->3)-1D-myo-inositol <=> D-Galactose + myo-Inositol. Reaction R01194: alpha-D-Galactosyl-(1->3)-1D-myo-inositol + H2O <=> myo-Inositol + D-Galactose [EC 3.2.1.22]. Catalysed by alpha-galactosidase (GLA, K01189); alpha-galactosidase (melA, K07406); alpha-galactosidase (galA, rafA, K07407). Genes: human GLA; Arabidopsis AT3G56310, AGAL2, AGAL1; E. coli melA.
Sucrose + alpha-D-Galactosyl-(1->3)-1D-myo-inositol => Raffinose. Reaction R02411: alpha-D-Galactosyl-(1->3)-1D-myo-inositol + Sucrose <=> myo-Inositol + Raffinose [EC 2.4.1.82]. Catalysed by raffinose synthase (K06617). Genes: Arabidopsis SIP1, SIP2, DIN10.
Raffinose => Sucrose. Reaction R01103: Raffinose + H2O <=> D-Galactose + Sucrose [EC 3.2.1.22]. Catalysed by alpha-galactosidase (GLA, K01189); alpha-galactosidase (melA, K07406); alpha-galactosidase (galA, rafA, K07407). Genes: human GLA; Arabidopsis AT3G56310, AGAL2, AGAL1; E. coli melA.
Sucrose => D-Glucose + D-Fructose. Reaction R00801: Sucrose + H2O <=> D-Fructose + D-Glucose [EC 3.2.1.10, 3.2.1.20, 3.2.1.26, 3.2.1.48]. Catalysed by oligo-1,6-glucosidase (IMA, malL, K01182); alpha-glucosidase (malZ, K01187); beta-fructofuranosidase (INV, sacA, K01193); sucrase-isomaltase (SI, K01203); maltase-glucoamylase (MGAM, K12047); lysosomal alpha-glucosidase (GAA, K12316); neutral alpha-glucosidase C (GANC, K12317); beta-fructofuranosidase (CINV, K28898). Genes: human SI, MGAM, MGAM2, GAA, GANC; budding yeast MAL32, IMA1, MAL12, IMA3, IMA5, IMA4, IMA2, SUC2; Arabidopsis AT5G11720, ATBETAFRUCT4, FRUCT5, AT1G62660, cwINV4, CWINV5, ATBFRUCT1, CWINV2, cwINV6, A/N-InvD, CINV1, A/N-InvA, A/N-InvF, INVH, A/N-InvC, CINV2, A/N-InvB, INV-E; E. coli malZ.
Raffinose => Melibiose. Reaction R02410: Raffinose + H2O <=> Melibiose + D-Fructose [EC 3.2.1.26]. Catalysed by beta-fructofuranosidase (INV, sacA, K01193); beta-fructofuranosidase (CINV, K28898). Genes: budding yeast SUC2; Arabidopsis ATBETAFRUCT4, FRUCT5, AT1G62660, cwINV4, CWINV5, ATBFRUCT1, CWINV2, cwINV6, A/N-InvD, CINV1, A/N-InvA, A/N-InvF, INVH, A/N-InvC, CINV2, A/N-InvB, INV-E.
Melibiose => D-Galactose + D-Glucose. Reaction R01101: Melibiose + H2O <=> D-Galactose + D-Glucose [EC 3.2.1.22]. Catalysed by alpha-galactosidase (GLA, K01189); alpha-galactosidase (melA, K07406); alpha-galactosidase (galA, rafA, K07407). Genes: human GLA; Arabidopsis AT3G56310, AGAL2, AGAL1; E. coli melA.
Raffinose => Stachyose. Reaction R03418: alpha-D-Galactosyl-(1->3)-1D-myo-inositol + Raffinose <=> myo-Inositol + Stachyose [EC 2.4.1.67]. Catalysed by stachyose synthetase (K06611). Genes: Arabidopsis STS.
Stachyose => D-Galactose + Raffinose. Reaction R03634: Stachyose + H2O <=> Raffinose + D-Galactose [EC 3.2.1.22]. Catalysed by alpha-galactosidase (GLA, K01189); alpha-galactosidase (melA, K07406); alpha-galactosidase (galA, rafA, K07407). Genes: human GLA; Arabidopsis AT3G56310, AGAL2, AGAL1; E. coli melA.
Stachyose => D-Gal alpha 1->6D-Gal alpha 1->6D-Glucose. Reaction R03635: Stachyose + H2O <=> D-Gal alpha 1->6D-Gal alpha 1->6D-Glucose + D-Fructose [EC 3.2.1.26]. Catalysed by beta-fructofuranosidase (INV, sacA, K01193); beta-fructofuranosidase (CINV, K28898). Genes: budding yeast SUC2; Arabidopsis ATBETAFRUCT4, FRUCT5, AT1G62660, cwINV4, CWINV5, ATBFRUCT1, CWINV2, cwINV6, A/N-InvD, CINV1, A/N-InvA, A/N-InvF, INVH, A/N-InvC, CINV2, A/N-InvB, INV-E.
D-Gal alpha 1->6D-Gal alpha 1->6D-Glucose => Melibiose + D-Galactose. Reaction R05549: D-Gal alpha 1->6D-Gal alpha 1->6D-Glucose + H2O <=> D-Galactose + Melibiose [EC 3.2.1.22]. Catalysed by alpha-galactosidase (GLA, K01189); alpha-galactosidase (melA, K07406); alpha-galactosidase (galA, rafA, K07407). Genes: human GLA; Arabidopsis AT3G56310, AGAL2, AGAL1; E. coli melA.
D-Glucose 1-phosphate <=> UDP-glucose. Reaction R00289: UTP + D-Glucose 1-phosphate <=> Diphosphate + UDP-glucose [EC 2.7.7.64, 2.7.7.9]. Catalysed by UTP--glucose-1-phosphate uridylyltransferase (UGP2, galU, K00963); UDP-sugar pyrophosphorylase (USP, K12447); UTP---glucose-1-phosphate uridylyltransferase (cugP, K28660). Genes: human UGP2; budding yeast YHL012W, UGP1; Arabidopsis UGP1, UGP2, USP; E. coli galU, galF.
Reaction R00959: D-Glucose 1-phosphate <=> alpha-D-Glucose 6-phosphate [EC 5.4.2.2, 5.4.2.5]. Catalysed by phosphoglucomutase (pgm, K01835); phosphomannomutase / phosphoglucomutase (pmm-pgm, K15778); phosphoglucomutase / phosphopentomutase (PGM2, K15779). Genes: human PGM1, PGM2; budding yeast PGM1, PGM2, PRM15; Arabidopsis PGM3, PGM2, PGM; E. coli pgm.
2-Dehydro-3-deoxy-D-galactonate => D-Glyceraldehyde. Reaction R10616: 2-Dehydro-3-deoxy-D-galactonate <=> Pyruvate + D-Glyceraldehyde [EC 4.1.2.51, 4.1.2.55]. Catalysed by 2-dehydro-3-deoxy-phosphogluconate/2-dehydro-3-deoxy-6-phosphogalactonate aldolase (kdpgA, K11395); 2-dehydro-3-deoxy-D-gluconate aldolase (kdgA, K18127).
3-beta-D-Galactosyl-sn-glycerol <=> Glycerol + D-Galactose. Reaction R01104: 3-beta-D-Galactosyl-sn-glycerol + H2O <=> D-Galactose + Glycerol [EC 3.2.1.22]. Catalysed by alpha-galactosidase (GLA, K01189); alpha-galactosidase (melA, K07406); alpha-galactosidase (galA, rafA, K07407). Genes: human GLA; Arabidopsis AT3G56310, AGAL2, AGAL1; E. coli melA.
Epimelibiose <=> D-Mannose + D-Galactose. Reaction R01329: Epimelibiose + H2O <=> D-Mannose + D-Galactose [EC 3.2.1.22]. Catalysed by alpha-galactosidase (GLA, K01189); alpha-galactosidase (melA, K07406); alpha-galactosidase (galA, rafA, K07407). Genes: human GLA; Arabidopsis AT3G56310, AGAL2, AGAL1; E. coli melA.
Melibiitol <=> D-Sorbitol + D-Galactose. Reaction R02926: Melibiitol + H2O <=> D-Sorbitol + D-Galactose [EC 3.2.1.22]. Catalysed by alpha-galactosidase (GLA, K01189); alpha-galactosidase (melA, K07406); alpha-galactosidase (galA, rafA, K07407). Genes: human GLA; Arabidopsis AT3G56310, AGAL2, AGAL1; E. coli melA.
N-Acetyl-D-galactosamine => N-Acetyl-D-galactosamine 6-phosphate. Reaction R08366: N-Acetyl-D-galactosamine + Protein N(pi)-phospho-L-histidine <=> N-Acetyl-D-galactosamine 6-phosphate + Protein histidine [EC 2.7.1.-]. Catalysed by N-acetylgalactosamine PTS system EIIA component (agaF, K02744); N-acetylgalactosamine PTS system EIIB component (agaV, K02745); N-acetylgalactosamine PTS system EIIC component (agaW, K02746); N-acetylgalactosamine PTS system EIID component (agaE, K02747). Genes: E. coli agaV.
N-Acetyl-D-galactosamine 6-phosphate => D-Galactosamine 6-phosphate. Reaction R05168: N-Acetyl-D-galactosamine 6-phosphate + H2O <=> D-Galactosamine 6-phosphate + Acetate [EC 3.5.1.-]. Catalysed by N-acetylgalactosamine-6-phosphate deacetylase (agaA, K02079).
D-Galactosamine 6-phosphate => D-Tagatose 6-phosphate. Reaction R08365: D-Galactosamine 6-phosphate + H2O <=> D-Tagatose 6-phosphate + Ammonia [EC 3.5.99.-]. Catalysed by D-galactosamine 6-phosphate deaminase/isomerase (agaS, K02082). Genes: E. coli agaS.
D-Galactosamine => D-Galactosamine 6-phosphate. Reaction R08367: D-Galactosamine + Protein N(pi)-phospho-L-histidine <=> D-Galactosamine 6-phosphate + Protein histidine [EC 2.7.1.-]. Catalysed by N-acetylgalactosamine PTS system EIIA component (agaF, K02744); galactosamine PTS system EIIB component (agaB, K10984); galactosamine PTS system EIIC component (agaC, K10985); galactosamine PTS system EIID component (agaD, K10986). Genes: E. coli agaB, agaC, agaD.
Links 3,6-Anhydrogalactose and 3,6-Anhydro-D-galactonate. Reaction R13756: 3,6-Anhydrogalactose + NAD+ + H2O <=> 3,6-Anhydro-D-galactonate + NADH + H+ [EC 1.2.1.-]. Catalysed by 3,6-anhydro-D-galactose dehydrogenase (danD, K29252).
Reaction R13758: 3,6-Anhydro-D-galactonate <=> 2-Dehydro-3-deoxy-D-galactonate [EC 5.5.1.-]. Catalysed by 3,6-anhydro-D-galactonate cycloisomerase (danC, K29253).
Links 3,6-Anhydrogalactose and 3,6-Anhydro-D-galactonate. Reaction R13757: 3,6-Anhydrogalactose + NADP+ + H2O <=> 3,6-Anhydro-D-galactonate + NADPH + H+ [EC 1.2.1.-]. Catalysed by 3,6-anhydro-D-galactose dehydrogenase (danD, K29252).

[Other orthologs on the map]
2-dehydro-3-deoxyglucono/galactono-kinase (kdgK1_2, K28886) [EC 2.7.1.178, 2.7.1.58]
D-galactose / L-arabinose 1-dehydrogenase (NADP) (K28892) [EC 1.1.1.376]

This pathway is Galactose metabolism.
KEGG reference pathway map00052
Class: Metabolism > Carbohydrate metabolism

[Modules]
Non-phosphorylative Entner-Doudoroff pathway, gluconate/galactonate => glycerate (M00309)
Galactonate degradation, De Ley-Doudoroff pathway, galactonate => glycerate-3P (M00552)
Galactose degradation, Leloir pathway, galactose => alpha-D-glucose-1P (M00632)
Semi-phosphorylative Entner-Doudoroff pathway, gluconate/galactonate => glycerate-3P (M00633)
UDP-Gal biosynthesis, Gal => UDP-Gal (M00554)
UDP-Galf biosynthesis, UDP-Glc => UDP-Galf (M01004)

[Network elements (human)]
Galactose degradation (N00847)

[Related pathways]
Glycolysis / Gluconeogenesis (map00010)
Pentose phosphate pathway (map00030)
Pentose and glucuronate interconversions (map00040)
Fructose and mannose metabolism (map00051)
Amino sugar and nucleotide sugar metabolism (map00520)

[Cross-references]
GO: 0006012
